Organism: Buchnera aphidicola subsp. Schizaphis graminum (strain Sg)

Member: Bifunctional protein FolD, gene folD (BUsg_470), UniProt Q8K979, EC 1.5.1.5, 3.5.4.9
  (6R)-5,10-methylene-5,6,7,8-tetrahydrofolate + NADP(+) = (6R)-5,10-methenyltetrahydrofolate + NADPH [RHEA:22812]
  (6R)-5,10-methenyltetrahydrofolate + H2O = (6R)-10-formyltetrahydrofolate + H(+) [RHEA:23700]
  Function: Catalyzes the oxidation of 5,10-methylenetetrahydrofolate to 5,10-methenyltetrahydrofolate and then the hydrolysis of 5,10-methenyltetrahydrofolate to 10-formyltetrahydrofolate.
  Evidence for the pathway: by sequence model
Member: Serine hydroxymethyltransferase, gene glyA (BUsg_278), UniProt Q8K9P2, EC 2.1.2.1
  (6R)-5,10-methylene-5,6,7,8-tetrahydrofolate + glycine + H2O = (6S)-5,6,7,8-tetrahydrofolate + L-serine [RHEA:15481]
  Cofactors: pyridoxal 5'-phosphate
  Location: Cytoplasm
  Evidence for the pathway: by sequence model
Member: 5,10-methylenetetrahydrofolate reductase, gene metF (BUsg_043), UniProt Q8KA62, EC 1.5.1.54
  (6R)-5,10-methylene-5,6,7,8-tetrahydrofolate + NADH + H(+) => (6S)-5-methyl-5,6,7,8-tetrahydrofolate + NAD(+) [RHEA:19821]
  Cofactors: FAD

Pathway: tetrahydrofolate interconversion (one-carbon metabolism) in Buchnera aphidicola subsp. Schizaphis graminum (strain Sg).
